Akap9 Clcn4 Kcne1 Kcne3 Kcne3 Kcnf1 Kcnj10 Kcnq1 Snarb2 Slc5a1
GO-CAM causal activity model. Organism: Mus musculus.

Steps, upstream to downstream:
1. activity of Kcnq1 [mutant phenotype: PMID 16314573]
   part of: renal sodium ion absorption [PMID 16314573]; gastric acid secretion [PMID 16314573]; chloride ion homeostasis [PMID 16314573]; membrane repolarization [PMID 16314573]; erythrocyte differentiation [PMID 16314573]; potassium ion homeostasis [PMID 16314573]
2. activity of Kcnq1 [direct assay, mutant phenotype: PMID 11527966]
   occurs in: basolateral part of cell (part of epithelial cell (part of trachea)) [PMID 11527966]
   part of: potassium ion transmembrane transport [PMID 11527966]; intracellular chloride ion homeostasis [PMID 11527966]; sodium ion transport [PMID 11527966]
3. activity of Kcne3 [direct assay, mutant phenotype: PMID 11527966]
   occurs in: basolateral part of cell (part of epithelial cell (part of trachea)) [PMID 11527966]
   part of: potassium ion transmembrane transport [PMID 11527966]; intracellular chloride ion homeostasis [PMID 11527966]; sodium ion transport [PMID 11527966]
4. activity of Kcnq1 [mutant phenotype: PMID 17660684]
   part of: cardiac muscle contraction [PMID 17660684]; gastrin-induced gastric acid secretion [PMID 17660684]; corticosterone secretion [PMID 17660684]; regulation of blood pressure [PMID 17660684]
5. activity of Kcne1 [mutant phenotype: PMID 11223304]
   occurs in: apical plasma membrane [PMID 11223304]; vestibular dark cell [PMID 11223304]
   part of: vestibular nucleus development [PMID 11223304]
6. activity of Kcnq1 [mutant phenotype: PMID 15498462]
   part of: inner ear development (part of sensory perception of sound) [PMID 15498462]; social behavior [PMID 15498462]; heart development [PMID 15498462]
7. activity of Kcnq1 [mutant phenotype: PMID 20368164]
   occurs in: neuronal cell body [PMID 20368164]
   part of: membrane repolarization during action potential (part of regulation of heart rate; part of neuromuscular process) [PMID 20368164]
8. activity of Kcnq1 [mutant phenotype: PMID 23542581]
   part of: cardiac conduction [PMID 23542581]; regulation of voltage-gated sodium channel activity [PMID 23542581]
9. activity of Kcne2 [mutant phenotype: PMID 24595108]
   part of: myo-inositol transport [PMID 24595108]; multicellular organismal response to stress [PMID 24595108]
10. activity of Kcnj10 [RNAi: PMID 26546361]
   occurs in: ciliary base (part of renal tubule) [PMID 26546361]
   part of: non-motile cilium assembly [PMID 26546361]
11. activity of Kcnf1 [RNAi: PMID 26546361]
   occurs in: ciliary base (part of renal tubule) [PMID 26546361]
   part of: non-motile cilium assembly [PMID 26546361]
12. activity of Kcnq1 [RNAi, direct assay: PMID 26546361]
   occurs in: ciliary base (part of renal tubule) [PMID 26546361]
   part of: non-motile cilium assembly [PMID 26546361]
13. activity of Clcn4 [RNAi: PMID 26546361]
   occurs in: ciliary base (part of renal tubule) [PMID 26546361]
   part of: non-motile cilium assembly [PMID 26546361]
14. activity of Kcnq1 [mutant phenotype: PMID 11226272]
   part of: inner ear morphogenesis (part of sensory perception of sound) [PMID 11226272]; regulation of ventricular cardiac muscle cell membrane repolarization [PMID 11226272]
15. activity of Kcnq1 [direct assay: PMID 11223304]
   occurs in: apical plasma membrane [PMID 11223304]; vestibular dark cell [PMID 11223304]
16. activity of Kcnq1 [direct assay: PMID 11889581]
   occurs in: basolateral part of cell [PMID 11889581]; pancreas [PMID 11889581]
17. activity of Kcne1 [mutant phenotype: PMID 11889581]
   part of: secretory granule organization [PMID 11889581]; potassium ion transmembrane transport [PMID 11889581]
18. activity of Kcnq1 [mutant phenotype: PMID 15385447]
   part of: stomach development [PMID 15385447]; gastric acid secretion [PMID 15385447]
19. activity of Kcnq1 [mutant phenotype: PMID 15891643]
   part of: cochlea development (part of detection of mechanical stimulus involved in sensory perception of sound) [PMID 15891643]; rhythmic behavior [PMID 15891643]
20. activity of Kcnq1 [direct assay: PMID 11889581]
   occurs in: jejunum [PMID 11889581]; basolateral part of cell [PMID 11889581]
21. activity of Kcnq1 [direct assay: PMID 11889581]
   occurs in: colon [PMID 11889581]; basolateral part of cell [PMID 11889581]
22. activity of Kcnq1 [mutant phenotype: PMID 20368164]
   occurs in: neuron projection [PMID 20368164]
   part of: membrane repolarization during action potential (part of regulation of heart rate; part of neuromuscular process) [PMID 20368164]
23. activity of Pde4d (part of potassium channel complex) [direct assay, sequence orthology: PMID 19218243]
   part of: cellular response to cAMP [PMID 19218243]
24. activity of Akap9 (part of potassium channel complex) [sequence orthology: PMID 19218243]
   part of: protein-containing complex localization (input Pde4d) [PMID 19218243]
25. activity of Kcnq1 [mutant phenotype: PMID 19369585]
   part of: response to insulin (part of potassium ion import across plasma membrane (part of glucose metabolic process); part of glucose metabolic process) [PMID 19369585]
26. activity of Kcnq1 [mutant phenotype: PMID 19491250]
   part of: potassium ion transmembrane transport (part of gastric acid secretion) [PMID 19491250]
27. activity of Kcnq1 [mutant phenotype: PMID 22549510]
   part of: iodide transport [PMID 22549510]
28. activity of Kcne2 [mutant phenotype: PMID 22549510]
   part of: iodide transport [PMID 22549510]
29. activity of Kcnq1 [direct assay: PMID 23154976]
   occurs in: transport vesicle [PMID 23154976]
30. activity of Kcnq1 [mutant phenotype: PMID 24595108]
   regulates transporter activity [direct assay: PMID 24595108]
31. activity of Slc5a3 [direct assay: PMID 24595108]
   regulates transporter activity [direct assay: PMID 24595108]
32. activity of Slc5a1 [direct assay: PMID 24595108]
   regulates step 33 (transporter activity) [direct assay: PMID 24595108]
33. transporter activity
   The activities of KCNQ1 and KCNQ1-KCNE2 were augmented by SMIT1 and the glucose transporter SGLT1 but were suppressed by SMIT2. SMIT1 and the related transporter SMIT2 were also inhibited by a constitutively active mutant form of KCNQ1
34. activity of Slc5a11 [direct assay: PMID 24595108]
   regulates transporter activity [direct assay: PMID 24595108]
35. activity of Kcnq1 [mutant phenotype: PMID 26084842]
   part of: auditory receptor cell development (part of sensory perception of sound) [PMID 26084842]
36. activity of Kcnq1 [direct assay: PMID 16896189]
   occurs in: basolateral part of cell [PMID 16896189]
37. activity of Kcnq1 [mutant phenotype: PMID 17597584]
   part of: cellular response to epinephrine stimulus (part of adrenergic receptor signaling pathway) [PMID 17597584]
38. activity of Kcnq1 [mutant phenotype: PMID 15385447]
   is causally upstream of or within inner ear development [mutant phenotype: PMID 15385447]
39. activity of Kcnq1 [mutant phenotype: PMID 23975432]
   is causally upstream of or within digestive system process [mutant phenotype: PMID 23975432]
40. activity of Kcnq1 [direct assay: PMID 19218243]
   occurs in: cytoplasm [PMID 19218243]
41. activity of Kcnq1 [direct assay: PMID 16896189]
   occurs in: apical part of cell [PMID 16896189]
42. cellular response to cAMP
   is causally upstream of, positive effect (+) step 43 (voltage-gated potassium channel activity involved in cardiac muscle cell action potential repolarization) [direct assay, mutant phenotype, sequence orthology: PMID 19218243]
43. voltage-gated potassium channel activity involved in cardiac muscle cell action potential repolarization
   heart; ventricular myocytes
44. activity of Kcnq1 (part of potassium channel complex) [direct assay: PMID 19218243]
45. protein binding, enabled by Pde4d (part of potassium channel complex) [physical interaction: PMID 19218243]
46. protein binding, enabled by Slc5a3 (part of voltage-gated potassium channel complex) [physical interaction: PMID 24595108]
   choroid plexus epithelium
47. protein binding, enabled by Kcnq1 (part of voltage-gated potassium channel complex) [physical interaction: PMID 24595108]
   choroid plexus epithelium
48. protein binding, enabled by Kcne2 (part of voltage-gated potassium channel complex) [physical interaction: PMID 24595108]
   choroid plexus epithelium

Gene products: Akap9, Clcn4, Kcne1, Kcne2, Kcne3, Kcnf1, Kcnj10, Kcnq1, Pde4d, Slc5a1, Slc5a11, Slc5a3